MNXR189303: reaction in the MetaNetX namespace

Reaction: pravastatin lactone (MNXM1101971) + H2O (WATER) = pravastatin acid (MNXM129911) + H(+) (MNXM1)
Mass and charge balanced.

The same reaction in each source database:
- MetaCyc RXN-15720: pravastatin lactone + H2O => pravastatin acid + H+
